Organism: Arabidopsis thaliana
Source: PlantGSEA

Genes (49):
RAP2.6, JAZ10, RD20, AT1G74440, GSTU6, JAZ1, JAZ6, CORI3, AT2G38240, GRX480, AT5G53750, AT4G24350, LOX4, LOX3, MES5, LOX2, JAZ3, NATA1, OPCL1, AT2G43530, ACX1, BSMT1, MYB47, AOS, TAT3,
AT5G54170, AT4G36010, CLH1, JAZ7, TIFY10B, PGIP2, NAC019, UCP5, AT2G32150, AT1G66760, JAR1, MYB15, HPL1, AT4G24370, JMT, JAL23, NUDT8, TIFY7, AIB, JR1, AT1G18020, OPR3, MYB95, AAS

Diff-Expression of JA-associated genes in cat2 and cat2 gr1. (Table S4 PubmedID:20488891)

Gene list: MHAMDI_JA-ASSOCIATED_CAT2_CAT2-GR1_DIFF
Glutathione is a major cellular thiol that is maintained in the reduced state by glutathione reductase (GR), which is encoded by two genes in Arabidopsis (Arabidopsis thaliana; GR1 and GR2). This study addressed the role of GR1 in hydrogen peroxide (H(2)O(2)) responses through a combined genetic, transcriptomic, and redox profiling approach. To identify the potential role of changes in glutathione status in H(2)O(2) signaling, gr1 mutants, which show a constitutive increase in oxidized glutathione (GSSG), were compared with a catalase-deficient background (cat2), in which GSSG accumulation is conditionally driven by H(2)O(2). Parallel transcriptomics analysis of gr1 and cat2 identified overlapping gene expression profiles that in both lines were dependent on growth daylength. Overlapping genes included phytohormone-associated genes, in particular implicating glutathione oxidation state in the regulation of jasmonic acid signaling. Direct analysis of H(2)O(2)-glutathione interactions in cat2 gr1 double mutants established that GR1-dependent glutathione status is required for multiple responses to increased H(2)O(2) availability, including limitation of lesion formation, accumulation of salicylic acid, induction of pathogenesis-related genes, and signaling through jasmonic acid pathways. Modulation of these responses in cat2 gr1 was linked to dramatic GSSG accumulation and modified expression of specific glutaredoxins and glutathione S-transferases, but there is little or no evidence of generalized oxidative stress or changes in thioredoxin-associated gene expression. We conclude that GR1 plays a crucial role in daylength-dependent redox signaling and that this function cannot be replaced by the second Arabidopsis GR gene or by thiol systems such as the thioredoxin system
Authors: Liming Lai and Xijin Ge
Collection: Literature
